SynGO synapse annotation of Grin2d
Organism: Rattus norvegicus
Type: Gene Ontology causal activity model
Rationale: Localisation of NMDR subunits with immunogold EM 8/9/2017 Pim - Fig.4 show pre and postsynaptic localization in mossy fiber synapses. - Based on the known transmembrane topology of the protein, the "integral component of ... membrane" term was chosen.. Experimental description: For postembedding immunogold cytochemistry, three adult male Wistar rats (150-250g, Scanbur, Sollentuna, Sweden) were deeply anesthetized with pentobarbital and fixed by transcardiac perfusion, with a mixture of 0.1% glutaraldehyde and 4% paraformaldehyde in phosphate buffer (pH 7.4; 50 mL/ min for 20 min), after a brief flush of 5% dextran (MW 70,000) in the same buffer.
Gene products: Grin2d

Annotated activities:
1. activity of Grin2d [PMID 23159309]
   occurs in: postsynaptic density membrane (part of hippocampal mossy fiber to CA3 synapse) [PMID 23159309]